Tilapia Piscidin 4 (TP4) Reprograms M1 Macrophages to M2 Phenotypes in Cell Models of Gardnerella vaginalis-Induced Vaginosis
Tilapia Piscidin 4 (TP4) Reprograms M1 Macrophages to M2 Phenotypes in Cell Models of Gardnerella vaginalis-Induced Vaginosis. Chia-Wen Liu, et al. Front Immunol. 2021;12:773013. PMC8674419, F8

TP4-mediated macrophage reprogramming. G. vaginalis-secreted virulence factors cause macrophages to exhibit a pro-inflammatory M1 type polarization. Treatment with TP4 switches the M1 macrophages toward resolving (M2c) or tissue repair (M2a) phenotypes. Direct application of TP4 to macrophages induces IL-10 expression via the MAPK/ERK pathway, which results in activation of downstream STAT3 signaling and promotion of M2c-related phenotypes. On the other hand, TP4 promotes vaginal epithelial cells to secret TSG-6, which in turn induces activation of downstream STAT6 signaling and promotes M2a-related phenotypes.
